Text mining of the figure suggests these Homo sapiens genes: LEFTY1, XIAP, BAX, BCL2

Caption: Overexpression of LEFTY by TGF-β1/Smad signaling and/or other factors either activates the p53/p21waf1pathway or induces p27kip1 expression, resulting in decreased cell proliferation. Its overexpression is also responsible for susceptibility to apoptosis due to the inhibition of the Smad2/XIAP axis and bcl2 expression, as well as the activation of the p53/bax pathway.
Paper: Identification of LEFTY as a molecular marker for ovarian clear cell carcinoma. Masashi Akiya, et al. Oncotarget. 2017 Sep 8;8(38):63646-63664. PMC5609950, F9
Pathway figure: Identification of LEFTY as a molecular marker for ovarian clear cell carcinoma
